Organism: Homo sapiens

Steps in order:

Step 1: NOTCH3 binds YBX1
Reaction: YBX1 [extracellular region] + NTM-NEC 3 heterodimer [plasma membrane] → YBX1:NOTCH3 [plasma membrane]
YBX1 (YB-1) binds to EGF repeats in the extracellular domain of NOTCH3 (Rauen et al. 2009). While YBX1 is extensively studied as a protein involved in mRNA processing, it is also secreted by mesangial cells and monocytes during inflammation and can act as an extracellular mitogen (Frye et al. 2009).
Where:
  NTM-NEC 3 heterodimer = complex of NOTCH3(1572-2321), NOTCH3 Extracellular fragment (NECD3)
  NOTCH3 Extracellular fragment (NECD3): with O-fucosyl-L-threonine at 173, O-fucosyl-L-threonine at 211, O-fucosyl-L-threonine at 250, O-fucosyl-L-threonine at 290, O-fucosyl-L-threonine at 328, O-fucosyl-L-threonine at 445, O-fucosyl-L-serine at 671, O-fucosyl-L-threonine at 748, O-fucosyl-L-serine at 863, O-fucosyl-L-threonine at 938, O-fucosyl-L-threonine at 1098, O-fucosyl-L-serine at 1136, O-fucosyl-L-threonine at 1181, O-fucosyl-L-serine at 1349, O-glucosyl-L-serine at 84, O-glucosyl-L-serine at 125, O-glucosyl-L-serine at 357, O-glucosyl-L-serine at 437, O-glucosyl-L-serine at 475, O-glucosyl-L-serine at 513, O-glucosyl-L-serine at 588, O-glucosyl-L-serine at 626, O-glucosyl-L-serine at 663, O-glucosyl-L-serine at 740, O-glucosyl-L-serine at 893, O-glucosyl-L-serine at 968, O-glucosyl-L-serine at 1128, O-glucosyl-L-serine at 1252
  YBX1:NOTCH3 = complex of YBX1, NTM-NEC 3 heterodimer
Evidence (PubMed): 19640841, 19483673
Next: step 2

Step 2: Gamma-secretase cleaves YBX1:NOTCH3
Reaction: YBX1:NOTCH3 [plasma membrane] → NOTCH3(1662-2321) [cytosol]
Catalysed by: gamma-secretase complex [plasma membrane], aspartic-type endopeptidase activity (active unit: PSEN) (EC 3.4.23.-)
Binding of NOTCH3 to YBX1 (YB-1) triggers cleavage of NOTCH3 by the gamma-secretase complex. The exact steps of YBX1-mediated NOTCH3 activation are not known. The gamma-secretase complex releases NOTCH3 intracellular domain (NICD3), leading to activation of NOTCH3 target genes downstream of YBX1 (Rauen et al. 2009).
Where:
  gamma-secretase complex = complex of NCSTN, APH-1, PSEN, PSENEN
  APH-1 = any of APH1B, APH1A
  PSEN = any of PSEN2, PS1
  PSEN2 = complex of PSEN2(298-448), PSEN2(1-297)
  PS1 = complex of PSEN1(299-467), PSEN1(1-298)
Evidence (PubMed): 19640841

Members (8): APH1A, APH1B, NCSTN, NOTCH3, PSEN1, PSEN2, PSENEN, YBX1

Name of the pathway: Noncanonical activation of NOTCH3
Reactome R-HSA-9017802; GO: Notch signaling pathway (GO:0007219)

Parent pathway: NOTCH3 Activation and Transmission of Signal to the Nucleus

Besides DLL/JAG ligands, NOTCH3 signaling can also be activated by binding of NOTCH3 to YBX1 (YB 1) (Rauen et al. 2009). YBX1, a protein involved in mRNA processing, is secreted by mesangial cells and monocytes during inflammation and acts as an extracellular mitogen (Frye et al. 2009). YBX1 triggers the gamma secretase complex mediated cleavage of NOTCH3, resulting in release of NOTCH3 intracellular domain (NICD3) and activation of NOTCH3 target genes (Rauen et al. 2009).
Evidence (PubMed): 19640841, 19483673